WNK1 (Homo sapiens): relations recorded in HumanCyc
The pairs below are inferred automatically from reactions and complexes. Any citations are for those, not for the pair itself.

WNK1 catalyses a step that follows the step catalysed by OGA [PMID 11788610].